# Binifibrate (INN)
KEGG drug D07529
Also called: Biniwas (TN)

Properties
Formula: C25H23ClN2O7
Exact mass: 498.1194
Mol weight: 498.91

Efficacy
Antihyperlipidemic, Triglyceride synthesis inhibitor

Class
Hypolipidemic agent
DG01946  Hypolipidemic agent
DG01733  PPAR alpha agonist
DG01547  Fibrate

Classification
Drug groups > Hypolipidemic agent > DG01946  Hypolipidemic agent > DG01733  PPAR alpha agonist > DG01547  Fibrate

Comment
Clofibrate derivative

Cross-references
CAS: 69047-39-8
PubChem: 51091852
LigandBox: D07529
NIKKAJI: J18.642B
